EC 2.6.1.42: branched-chain-amino-acid transaminase (BRENDA) (part 8 of 12)
Reaction: L-leucine + 2-oxoglutarate = 4-methyl-2-oxopentanoate + L-glutamate
Variants in Saccharomyces cerevisiae: K219A (mutation in conserved pyridoxal phosphate-binding site, loss of activity. Mutant is nearly as effective aswild-type Bat1 or Bat2 at partially suppressing the rapamycin recovery and TORC1 activity defects of the Bat1 bat2 mutant) [Kingsbury 2015]; K219R (mutation in conserved pyridoxal phosphate-binding site, loss of activity. Mutant is nearly as effective aswild-type Bat1 or Bat2 at partially suppressing the rapamycin recovery and TORC1 activity defects of the Bat1 bat2 mutant) [Kingsbury 2015]; A234D (site-directed mutagenesis of strain BY4741, both deletion mutant bat1DELTA and point mutant bat1A234D cells exhibit the same phenotypes relative to the wild-type Bat1 strain, namely, a repressive growth rate in the logarithmic phase, decreases in intracellular valine and leucine content in the logarithmic and stationary growth phases, respectively, and an increase in fusel alcohol content in culture medium, and a decrease in the carbon dioxide productivity. These results indicate that amino acid change from Ala to Asp at position 234 leads to a functional impairment of Bat1, although homology modeling suggests that Asp234 in the variant Bat1 does not inhibit enzymatic activity directly) [Koonthongkaew 2020]; generation of a BY4741 bat1 deletion strain, phenotype, overview [Koonthongkaew 2020]; K202A (site-directed mutagenesis, inactive mutant) [Takpho 2018]; K219A (site-directed mutagenesis, inactive mutant) [Takpho 2018]; construction of two artificial genes encoding the mitochondrial-targeting signal (MTS)-deleted Bat1 (Bat1-MTS) and the MTS of Bat1-fused Bat2 (Bat2+MTS) from originating Bat1 and Bat2 genes. Bat2+MTS is relocalized into the mitochondria, because Bat2 localization is changed from cytosol to the mitochondria by addition of MTS, and can partially restore the valine content and growth in DELTAbat1DELTAbat2 cells. Bat1-MTS and Bat2+MTS function properly in DELTAbat1DELTAbat2 cells. Mutant DELTAbat1DELTAbat2 cells harboring Bat1-MTS grow similarly to DELTAbat1 cells [Takpho 2018]
Subunits in Saccharomyces cerevisiae: homodimer [Takpho 2018]
Cloning in Saccharomyces cerevisiae: genes bat1 and bat2 [Kispal 1996]; expressed in the industrial wine yeast strain Saccharomyces cerevisiae VIN13 [Lilly 2006]; recombinant expression of C-terminally GFP-tagged wild-type Bat1 and A234D mutant Bat1 in the Bat1-deletion strain [Koonthongkaew 2020]; gene BAT1, overexpression in Saccharomyces cerevisiae taz1DELTA mutant strain [Antunes 2019]; gene BAT2, overexpression in Saccharomyces cerevisiae taz1DELTA mutant strain [Antunes 2019]
Application in Saccharomyces cerevisiae: nutrition (influences aroma and flavour compound formation and the sensory characteristics of wines and distillates) [Lilly 2006]; synthesis (isobutanol and other branched-chain higher alcohols (BCHAs) are promising advanced biofuels derived from the degradation of branched-chain amino acids (BCAAs). The yeast Saccharomyces cerevisiae is a particularly attractive host for the production of BCHAs due to its high tolerance to alcohols and prevalent use in the bioethanol industry. Degradation of BCAAs begins with transamination reactions, catalyzed by branched-chain amino acid transaminases (BCATs) located in the mitochondria (Bat1p) and cytosol (Bat2p)) [Hammer 2017]
Names used in Saccharomyces cerevisiae: BCAATase [Lilly 2006]; branched-chain amino acid transaminase [Lilly 2006, Hammer 2017]; Bat1 [Kingsbury 2015, Koonthongkaew 2020, Antunes 2019, Hammer 2017, Takpho 2018]; BCAA [Koonthongkaew 2020]; branched-chain amino acid aminotransferase [Koonthongkaew 2020, Antunes 2019, Takpho 2018]; BAT2 [Antunes 2019, Hammer 2017, Takpho 2018]; BcaT [Antunes 2019, Takpho 2018]; BCAT1 [Antunes 2019]; Bcat2 [Antunes 2019]; Bat1p [Hammer 2017]; Bat2p [Hammer 2017]

Protein in Hordeum vulgare: barley, L. cv. Ingrid [Aarnes 1981]; bcat-1 (Q70KX9) (cultivar Georgie) [Malatrasi 2006]
Natural substrates and products in Hordeum vulgare: L-isoleucine + 2-oxoglutarate <=> 3-methyl-2-oxopentanoate + L-glutamate [Aarnes 1981]; L-leucine + 2-oxoglutarate <=> 4-methyl-2-oxopentanoate + L-glutamate [Aarnes 1981]; L-valine + 2-oxoglutarate <=> 3-methyl-2-oxobutanoate + L-glutamate [Aarnes 1981]
Substrates and products in Hordeum vulgare: L-alanine + 2-oxoglutarate <=> 2-oxopropanoate + L-glutamate [Aarnes 1981]; L-alanine + 2-oxoisohexanoate <=> pyruvate + L-leucine [Aarnes 1981]; L-alanine + 2-oxoisopentanoate <=> pyruvate + L-valine [Aarnes 1981]; L-aspartate + 2-oxoglutarate <=> oxaloacetate + L-glutamate [Aarnes 1981]; L-aspartate + 2-oxoisohexanoate <=> oxaloacetate + L-leucine [Aarnes 1981]; L-aspartate + 2-oxoisopentanoate <=> oxaloacetate + L-valine [Aarnes 1981]; L-cysteine + 2-oxoglutarate <=> 2-oxo-3-thiobutyrate + L-glutamate [Aarnes 1981]; L-glutamate + 2-oxo-3-methylpentanoate <=> 2-oxoglutarate + L-isoleucine [Aarnes 1981]; L-glutamate + 2-oxo-isohexanoate <=> 2-oxoglutarate + L-leucine [Aarnes 1981]; L-glutamate + 2-oxo-isopentanoate <=> 2-oxoglutarate + L-valine [Aarnes 1981]; L-isoleucine + glyoxylate <=> 2-oxoisohexanoate + glycine [Aarnes 1981]; L-isoleucine + oxaloacetate <=> 2-oxoisohexanoate + L-aspartate [Aarnes 1981]; L-isoleucine + pyruvate <=> 2-oxoisohexanoate + L-alanine [Aarnes 1981]; L-leucine + 2-oxo-3-methylpentanoate <=> 2-oxoisohexanoate + L-isoleucine [Aarnes 1981]; L-leucine + 2-oxoisohexanoate <=> 2-oxoisohexanoate + L-leucine [Aarnes 1981]; L-leucine + 2-oxoisopentanoate <=> 2-oxoisohexanoate + L-valine [Aarnes 1981]; L-leucine + glyoxylate <=> 2-oxoisohexanoate + glycine [Aarnes 1981]; L-leucine + oxaloacetate <=> 2-oxoisohexanoate + L-asparagine [Aarnes 1981]; L-leucine + pyruvate <=> 2-oxoisohexanoate + L-alanine [Aarnes 1981]; L-methionine + 2-oxoglutarate <=> 4-methylsulfanyl-2-oxobutanoate + L-glutamate (transaminated extremely poorly) [Aarnes 1981]; L-valine + 2-oxo-3-methylpentanoate <=> 3-methyl-2-oxobutanoate + L-isoleucine [Aarnes 1981]; L-valine + 2-oxoisopentanoate <=> 2-oxoisopentanoate + L-valine [Aarnes 1981]; L-valine + 4-methyl-2-oxopentanoate <=> 2-oxoisopentanoate + L-leucine [Aarnes 1981]; L-valine + glyoxylate <=> 2-oxoisopentanoate + glycine [Aarnes 1981]; L-valine + oxaloacetate <=> 2-oxoisopentanoate + L-aspartate [Aarnes 1981]; L-valine + pyruvate <=> 2-oxoisopentanoate + L-alanine [Aarnes 1981]; no significant activity with glycine [Aarnes 1981]; L-leucine + 2-oxoglutarate -> 4-methyl-2-oxopentanoate + L-glutamate [Malatrasi 2006]; L-valine + 2-oxoglutarate -> 3-methyl-2-oxobutanoate + L-glutamate [Malatrasi 2006]
Cofactors in Hordeum vulgare: pyridoxal 5'-phosphate [Malatrasi 2006]
Inhibitors (-) in Hordeum vulgare: 2-oxo-3-methylvalerate (measured in the forward reaction, concentrations higher than 1.0 mM inhibits the enzyme) [Aarnes 1981]; 2-oxoisocaproate (measured in the forward reaction, concentrations higher than 1.0 mM inhibits the enzyme) [Aarnes 1981]; 2-oxoisovalerate (measured in the forward reaction, concentrations higher than 1.0 mM inhibits the enzyme) [Aarnes 1981]
KM in Hordeum vulgare: 0.1 mM for 2-Oxoisohexanoate (pH 8.4, 30°C, glutamate as amino group donor) [Aarnes 1981]; 0.2 mM for 2-oxo-3-methylpentanoate (pH 8.4, 30°C) [Aarnes 1981]; 0.4 mM for 2-oxoisopentanoate (pH 8.4, 30°C) [Aarnes 1981]; 0.8 mM for L-leucine (pH 8.4, 30°C) [Aarnes 1981]; 0.8 mM for 2-oxoglutarate (pH 8.4, 30°C, L-valine as amino group donor) [Aarnes 1981]; 1.3 mM for L-glutamate (pH 8.4, 30°C, 2-oxoisocaproate as amino group acceptor) [Aarnes 1981]; 1.5 mM for 2-oxoglutarate (pH 8.4, 30°C, leucine as amino group donor) [Aarnes 1981]; 1.8 mM for 2-oxoglutarate (pH 8.4, 30°C, isoleucine as amino group donor) [Aarnes 1981]
Specific activity in Hordeum vulgare: 0.02 µmol/min/mg [Aarnes 1981]
Source tissue in Hordeum vulgare: leaf [Aarnes 1981]; root [Aarnes 1981]; seedling [Aarnes 1981, Malatrasi 2006]; shoot [Aarnes 1981]
Molecular weight in Hordeum vulgare: 95000 Da (gel filtration) [Aarnes 1981]; 42700 Da (calculated from sequence of cDNA) [Malatrasi 2006]
pH optimum in Hordeum vulgare: 8.4 [Aarnes 1981]; 8.7 (using valine in the reverse reaction) [Aarnes 1981]
Stability in Hordeum vulgare: enzyme is more stable in phosphate buffer than in Tris-Cl buffer, addition of glycerol increases stability [Aarnes 1981]
Storage in Hordeum vulgare: -25°C, partially purified enzyme is stable for several weeks [Aarnes 1981]
Cloning in Hordeum vulgare: expressed in Saccharomyces cerevisiae [Malatrasi 2006]
Purification in Hordeum vulgare: partially [Aarnes 1981]
Names used in Hordeum vulgare: BCAT-1 [Malatrasi 2006]; branched-chain amino acid aminotransferase [Malatrasi 2006]

Protein in Lacticaseibacillus paracasei: subsp. paracasei CHCC 2115 [Thage 2004]; studied in [Freiding 2012]; A0A5Q8BPF5 [Bezsudnova 2017]
Reaction and mechanism in Lacticaseibacillus paracasei: L-leucine + 2-oxoglutarate = 4-methyl-2-oxopentanoate + L-glutamate (reaction mechanism of aminotransferases via external aldimine, quinonoid intermediate, ketimine, and carbinolamine, overview) [Bezsudnova 2017]
Substrates and products in Lacticaseibacillus paracasei: L-isoleucine + 2-oxoglutarate -> 3-methyl-2-oxopentanoate + L-glutamate [Thage 2004]; L-leucine + 2-oxoglutarate -> 4-methyl-2-oxopentanoate + L-glutamate (82% of the activity with L-isoleucine) [Thage 2004]; L-leucine + 2-oxohexanoic acid -> 4-methyl-2-oxopentanoate + 2-aminohexanoic acid (214% of the activity with 2-oxoglutarate) [Thage 2004]; L-leucine + 2-oxoisovaleric acid -> 4-methyl-2-oxopentanoate + 2-aminoisovaleric acid (135% of the activity with 2-oxoglutarate) [Thage 2004]; L-methionine + 2-oxoglutarate -> 4-methylsulfanyl-2-oxobutanoate + L-glutamate (6% of the activity with L-isoleucine) [Thage 2004]; L-valine + 2-oxoglutarate -> 3-methyl-2-oxobutanoate + L-glutamate (86% of the activity with L-isoleucine) [Thage 2004]; no substrate: phenylalanine, tyrosine, tryptophan, aspartic acid, asparagine [Thage 2004]; L-isoleucine + 2-oxoglutarate <=> 3-methyl-2-oxopentanoic acid + L-glutamate [Freiding 2012]; L-leucine + 2-oxoglutarate <=> 4-methyl-2-oxopentanoic acid + L-glutamate [Freiding 2012]; L-valine + 2-oxoglutarate <=> 3-methyl-2-oxobutanoic acid + L-glutamate [Freiding 2012]; 2-oxobutyrate + 2-oxoglutarate <=> 2-aminobutyrate + L-glutamate [Bezsudnova 2017]; 2-oxohexanoate + L-glutamate <=> norleucine + 2-oxoglutarate (high activity) [Bezsudnova 2017]; 3-methyl-2-oxobutanoate + L-glutamate <=> L-valine + 2-oxoglutarate [Bezsudnova 2017]; 3-methyl-2-oxopentanoate + L-glutamate <=> L-isoleucine + 2-oxoglutarate [Bezsudnova 2017]; 4-methyl-2-oxopentanoate + L-glutamate <=> L-leucine + 2-oxoglutarate [Bezsudnova 2017]; beta-phenylpyruvate + L-glutamate <=> L-phenylalanine + 2-oxoglutarate [Bezsudnova 2017]; L-isoleucine + 2-oxoglutarate <=> 3-methyl-2-oxopentanoate + L-glutamate (high activity) [Bezsudnova 2017]; L-leucine + 2-oxoglutarate <=> 4-methyl-2-oxopentanoate + L-glutamate [Bezsudnova 2017]; L-methionine + 2-oxoglutarate <=> 4-methylsulfanyl-2-oxobutanoate + L-glutamate [Bezsudnova 2017]; L-valine + 2-oxoglutarate <=> 3-methyl-2-oxobutanoate + L-glutamate [Bezsudnova 2017]; the substrate preference of 2-oxoacids is 2-oxohexanoate > 2-oxoisovalerate > 2-oxoglutarate > 4-methylthio-2-oxobutyrate > 2-oxobutyrate = 3-methyl-2-oxovalerate = beta-phenylpyruvate >> pyruvate, and for amino acids it is L-Ile > L-Leu = L-Val >> L-Met [Bezsudnova 2017]; pyruvate + L-glutamate <=> L-alanine + 2-oxoglutarate (low activity) [Bezsudnova 2017]
Cofactors in Lacticaseibacillus paracasei: pyridoxal 5'-phosphate (PLP, dependent on) [Bezsudnova 2017]
Inhibitors (-) in Lacticaseibacillus paracasei: carboxymethoxylamine (1 mM, 20% residual activity) [Thage 2004]; Co2+ (1 mM, 49% residual activity) [Thage 2004]; Cu2+ (1 mM, 39% residual activity) [Thage 2004]; Fe2+ (1 mM, 34% residual activity) [Thage 2004]; Hg2+ (1 mM, 0% residual activity) [Thage 2004]; hydroxylamine (1 mM, 3% residual activity) [Thage 2004]; not inhibitory: 4% NaCl, 1 mM iodoacetamide, 1 mM phenylmethylsulfonylfluoride [Thage 2004]; phenylhydrazine (1 mM, 0% residual activity) [Thage 2004]
Specific activity in Lacticaseibacillus paracasei: 11.1 µmol/min/mg (pH 7.4, 37°C) [Thage 2004]; 11.1 µmol/min/mg (pH 9.0, 37°C, substrate L-isoleucine) [Bezsudnova 2017]
Function in Lacticaseibacillus paracasei: evolution (branched-chain amino acid aminotransferases (BCATs) differ from other (S)-selective transaminases (TAs) in 3D-structure and organization of the PLP-binding domain. Unlike other (S)-selective TAs, BCATs belong to the PLP fold type IV and are characterized by the proton transfer on the re-face of PLP, in contrast to the si-specificity of proton transfer in fold type I (S)-selective TAs. Moreover, BCATs are the only (S)-selective enzymes within fold type IV TAs. Dual substrate recognition in BCATs is implemented via the lock and key mechanism without side-chain rearrangements of the active site residues. Another feature of the active site organization in BCATs is the binding of the substrate alpha-COOH group on the P-side of the active site near the PLP phosphate group. Close localization of two charged groups seems to increase the effectiveness of external aldimine formation in BCAT catalysis) [Bezsudnova 2017]; metabolism (BCAT are the key enzymes of BCAA metabolism in all organisms) [Bezsudnova 2017]; structure-function analysis and substrate specificity, comparisons, overview [Bezsudnova 2017]; physiological function (branched-chain amino acid aminotransferases (BCATs) catalyze reversible stereoselective transamination of branched-chain amino acids (BCAAs) L-leucine, L-isoleucine, and L-valine. The catalysis proceeds through the ping-pong mechanism with the assistance of the cofactor pyridoxal 5'-phosphate (PLP)) [Bezsudnova 2017]
Subunits in Lacticaseibacillus paracasei: monomer (1 * 41000, SDS-PAGE) [Thage 2004]; N-terminal amino acid sequence [Thage 2004]; x * 37800, SDS-PAGE [Bezsudnova 2017]
Molecular weight in Lacticaseibacillus paracasei: 41000 Da (1 * 41000, SDS-PAGE) [Thage 2004]; 50000 Da (gel filtration) [Thage 2004]
pH optimum in Lacticaseibacillus paracasei: 5.2 (and 4% NaCl, 13% of maximum activity) [Thage 2004]; 7.3 [Thage 2004]; 7.4 (assay at) [Bezsudnova 2017]
Temperature optimum in Lacticaseibacillus paracasei: 43 °C [Thage 2004]; 37 °C (assay at) [Bezsudnova 2017]
Cloning in Lacticaseibacillus paracasei: expressed in Lactobacillus sakei TMW1.1322 [Freiding 2012]
Application in Lacticaseibacillus paracasei: nutrition (use of enzyme for development of flavor in cheese) [Thage 2004]
Names used in Lacticaseibacillus paracasei: branched chain aminotransferase IlvE [Freiding 2012]; IlvE aminotransferase [Freiding 2012]; BcaT [Bezsudnova 2017]; branched-chain amino acid aminotransferase [Bezsudnova 2017]; IlvE [Bezsudnova 2017]

Protein in Haliangium ochraceum: ilvE (D0LR31) [Zeifman 2019]
Reaction and mechanism in Haliangium ochraceum: L-leucine + 2-oxoglutarate = 4-methyl-2-oxopentanoate + L-glutamate (first transaminase half-reaction via internal aldimine, external aldimine, ketimine, and pyridoxamine (PMP)-bound form) [Zeifman 2019]
Natural substrates and products in Haliangium ochraceum: L-isoleucine + 2-oxoglutarate <=> 3-methyl-2-oxopentanoate + L-glutamate [Zeifman 2019]; L-leucine + 2-oxoglutarate <=> 4-methyl-2-oxopentanoate + L-glutamate [Zeifman 2019]; L-valine + 2-oxoglutarate <=> 3-methyl-2-oxobutanoate + L-glutamate [Zeifman 2019]
Substrates and products in Haliangium ochraceum: (R)-alpha-ethylbenzylamine + 3-methyl-2-oxovalerate <=> alpha-ethylbenzaldehyde + L-isoleucine (reaction of (R)-amine:pyruvate transaminase, EC 2.6.1.B21) [Zeifman 2019]; (R)-alpha-methylbenzylamine + 3-methyl-2-oxovalerate <=> acetophenone + L-isoleucine (reaction of (R)-amine:pyruvate transaminase, EC 2.6.1.B21) [Zeifman 2019]; 2-oxohexanoate + L-glutamate <=> L-norleucine + 2-oxoglutarate (reaction of branched-chain amino acid transaminase, EC 2.6.1.42) [Zeifman 2019]; L-alanine + 2-oxoglutarate <=> pyruvate + L-glutamate (reaction of branched-chain amino acid transaminase, EC 2.6.1.42) [Zeifman 2019]; L-isoleucine + 2-oxoglutarate <=> 3-methyl-2-oxopentanoate + L-glutamate (reaction of branched-chain amino acid transaminase, EC 2.6.1.42) [Zeifman 2019]; L-leucine + 2-oxoglutarate <=> 4-methyl-2-oxopentanoate + L-glutamate (reaction of branched-chain amino acid transaminase, EC 2.6.1.42) [Zeifman 2019]; L-norvaline + 2-oxoglutarate <=> 2-oxovalerate + L-glutamate (reaction of branched-chain amino acid transaminase, EC 2.6.1.42) [Zeifman 2019]; L-valine + 2-oxoglutarate <=> 3-methyl-2-oxobutanoate + L-glutamate (reaction of branched-chain amino acid transaminase, EC 2.6.1.42) [Zeifman 2019]; the bifunctional transaminase from myxobacterium Haliangium ochraceum, encoded by gene Hoch3033, is active towards keto analogues of branched-chain amino acids (specific substrates for BCATs, EC 2.6.1.42) and (R)-alpha-methylbenzylamine (specific substrate for (R)-amine:pyruvate transaminases, EC 2.6.1.B21). The enzyme shows no activity with (S)-2-methylbenzylamine, 2-amino-5-methylhexane, 1-methyl-3-phenyl-propylamine, (R)-2-aminohexane, D-alanine, L-beta-leucine, and beta-alanine [Zeifman 2019]
Cofactors in Haliangium ochraceum: pyridoxal 5'-phosphate (PLP, dependent on) [Zeifman 2019]
Metals and ions in Haliangium ochraceum: NaCl (the enzyme shows tolerance to high salt concentrations up to 2 M NaCl. Addition of up to 400 mM NaCl results in a slight increase in the activity of enzyme Hoch3033) [Zeifman 2019]
Inhibitors (-) in Haliangium ochraceum: acetonitril (over 90% inhibition at 20-30%) [Zeifman 2019]; DMSO (40% inhibition at 20%, 70% inhibition at 30%) [Zeifman 2019]; methanol (65% inhibition at 20%, 85% inhibition at 30%) [Zeifman 2019]
KM in Haliangium ochraceum: Michaelis-Menten steady-state kinetics of the first half-reaction [Zeifman 2019]; 0.32 mM for L-norvaline (pH 10.0, 40°C) [Zeifman 2019]; 0.58 mM for L-isoleucine (pH 10.0, 40°C) [Zeifman 2019]; 0.65 mM for L-leucine (pH 10.0, 40°C) [Zeifman 2019]; 6.5 mM for L-valine (pH 10.0, 40°C) [Zeifman 2019]
kcat in Haliangium ochraceum: 0.19 s-1 for L-norvaline (pH 10.0, 40°C) [Zeifman 2019]; 0.24 s-1 for L-isoleucine (pH 10.0, 40°C) [Zeifman 2019]; 0.29 s-1 for L-valine (pH 10.0, 40°C) [Zeifman 2019]; 0.95 s-1 for L-leucine (pH 10.0, 40°C) [Zeifman 2019]
kcat/KM in Haliangium ochraceum: 0.045 mM-1 s-1 for L-valine (pH 10.0, 40°C) [Zeifman 2019]; 0.41 mM-1 s-1 for L-isoleucine (pH 10.0, 40°C) [Zeifman 2019]; 0.59 mM-1 s-1 for L-norvaline (pH 10.0, 40°C) [Zeifman 2019]; 1.46 mM-1 s-1 for L-leucine (pH 10.0, 40°C) [Zeifman 2019]
Specific activity in Haliangium ochraceum: 0.0042 µmol/min/mg (purified enzyme, pH 10.0, 40°C, substrate 2-oxoglutarate) [Zeifman 2019]; 0.007 µmol/min/mg (purified enzyme, pH 10.0, 40°C, substrate pyruvate) [Zeifman 2019]; 0.025 µmol/min/mg (purified enzyme, pH 10.0, 40°C, substrate 2-oxobutyrate) [Zeifman 2019]; 0.12 µmol/min/mg (purified enzyme, pH 10.0, 40°C, substrate 3-methyl-2-oxobutyrate) [Zeifman 2019]; 0.135 µmol/min/mg (purified enzyme, pH 10.0, 40°C, substrate 2-oxohexanoate) [Zeifman 2019]; 0.15 µmol/min/mg (purified enzyme, pH 10.0, 40°C, substrate 4-methyl-2-oxovalerate) [Zeifman 2019]; 0.19 µmol/min/mg (purified enzyme, pH 10.0, 40°C, substrate 3-methyl-2-oxovalerate) [Zeifman 2019]; 0.23 µmol/min/mg (purified enzyme, pH 10.0, 40°C, substrate 2-oxovalerate) [Zeifman 2019]
Function in Haliangium ochraceum: evolution (the enzyme belongs to the PLP fold type IV transaminases. PLP fold type IV transaminases include branched-chain amino acid transaminases (BCATs), D-amino acid transaminases, and (R)-amine:pyruvate transaminases) [Zeifman 2019]; the mixed type of activity of the enzyme is implemented within the BCAT-like active site. In the active site of the enzyme, substitutions of specificity-determining residues, that are important for substrate binding in canonical BCATs, are observed. These changes result in the loss of activity towards 2-oxoglutarate and increase the affinity towards (R)-alpha-methylbenzylamine. Active site structure analysis [Zeifman 2019]
Variants in Haliangium ochraceum: H106Y/Y108R (site-directed mutagenesis) [Zeifman 2019]
Subunits in Haliangium ochraceum: homodimer [Zeifman 2019]
Molecular weight in Haliangium ochraceum: 70000 Da (gel filtration) [Zeifman 2019]
pH optimum in Haliangium ochraceum: 10 [Zeifman 2019]
pH range in Haliangium ochraceum: 10-11 (maximal activity at pH 10.0, 70% of maximal activity at pH 11.0) [Zeifman 2019]
Temperature optimum in Haliangium ochraceum: 40-45 °C [Zeifman 2019]
Temperature range in Haliangium ochraceum: 40-60 °C (maximal activity at 40-45°C, 40% of maximal activity at 60°C) [Zeifman 2019]
Crystal structure in Haliangium ochraceum: purified native enzyme, hanging drop vapor diffusion technique, 20°C, mixing of 10 mg/ml protein in 15 mM Tris, pH 8.0, 50 mM NaCl, and 0.02 mM PLP, with reservoir solution containing 0.1 M MES, pH 6.0, 0.2 M CaCl2, and 50% methyl-2,4-pentanediol, method screening and optimization, X-ray diffraction structure determination and analysis at 2.35 A resolution, molecular replacement method using the structure of the branched-chain amino acid aminotransferase from Burkholderia pseudomallei (PDB ID 3U0G) as a template, modeling [Zeifman 2019]
Purification in Haliangium ochraceum: native enzyme to homogeneity [Zeifman 2019]
Application in Haliangium ochraceum: synthesis (pyridoxal-5'-phosphate (PLP)-dependent transaminases are industrially important enzymes catalyzing the stereoselective amination of ketones and keto acids. Transaminases of PLP fold type IV are characterized by (R)- or (S)-stereoselective transfer of amino groups, depending on the substrate profile of the enzyme) [Zeifman 2019]
Names used in Haliangium ochraceum: BcaT [Zeifman 2019]; branched-chain amino acid transaminase [Zeifman 2019]; Hoch3033 [Zeifman 2019]; IlvE [Zeifman 2019]; see also (R)-amine:pyruvate transaminase, EC 2.6.1.B21 [Zeifman 2019]

Protein in Brevibacillus brevis: studied in [Kanda 1995]; A0A2Z4MEX9 [Bezsudnova 2017]
Reaction and mechanism in Brevibacillus brevis: L-leucine + 2-oxoglutarate = 4-methyl-2-oxopentanoate + L-glutamate (reaction mechanism of aminotransferases via external aldimine, quinonoid intermediate, ketimine, and carbinolamine, overview) [Bezsudnova 2017]
Natural substrates and products in Brevibacillus brevis: L-isoleucine + 2-oxoglutarate <=> 3-methyl-2-oxopentanoate + L-glutamate [Kanda 1995]; L-leucine + 2-oxoglutarate <=> 4-methyl-2-oxopentanoate + L-glutamate (last step in the biosynthesis of the branched-chain amino acids L-isoleucine, L-valine and L-leucine) [Kanda 1995]; L-valine + 2-oxoglutarate <=> 3-methyl-2-oxobutanoate + L-glutamate [Kanda 1995]
Substrates and products in Brevibacillus brevis: L-alanine + 2-oxoglutarate <=> 2-oxopropanoate + L-glutamate [Kanda 1995]; L-aspartate + 2-oxoglutarate <=> oxaloacetate + L-glutamate [Kanda 1995]; L-leucine + 2-oxoglutarate <=> 4-methyl-2-oxopentanoate + L-glutamate [Kanda 1995]; L-methionine + 2-oxoglutarate <=> 4-methylsulfanyl-2-oxobutanoate + L-glutamate [Kanda 1995, Bezsudnova 2017]; L-norleucine + 2-oxoglutarate <=> 2-oxohexanoate + L-glutamate [Kanda 1995]; L-norvaline + 2-oxoglutarate <=> 2-oxopentanoate + L-glutamate [Kanda 1995]; L-phenylalanine + 2-oxoglutarate <=> phenylpyruvate + L-glutamate [Kanda 1995, Bezsudnova 2017]; L-tryptophan + 2-oxoglutarate <=> 2-oxo-3-indolylpropanoate + L-glutamate [Kanda 1995, Bezsudnova 2017]; L-tyrosine + 2-oxoglutarate <=> p-hydroxyphenylpyruvate + L-glutamate [Kanda 1995]; glycine and D-leucine are no substrates, oxaloacetate, pyruvate and glyoxylate are not amino acceptors [Kanda 1995]; 4-methyl-2-oxopentanoate + L-glutamate <=> L-leucine + 2-oxoglutarate [Bezsudnova 2017]; L-alanine + 2-oxoglutarate <=> pyruvate + L-glutamate [Bezsudnova 2017]; L-isoleucine + 2-oxoglutarate <=> 3-methyl-2-oxopentanoate + L-glutamate [Bezsudnova 2017]; L-leucine + 2-oxoglutarate <=> 4-methyl-2-oxopentanoate + L-glutamate (high activity) [Bezsudnova 2017]; L-tyrosine + 2-oxoglutarate <=> 4-hydroxyphenylpyruvate + L-glutamate [Bezsudnova 2017]; L-valine + 2-oxoglutarate <=> 3-methyl-2-oxobutanoate + L-glutamate [Bezsudnova 2017]; the substrate preference of 2-oxoacids is specific for 2-oxoglutarate, and for amino acids it is L-Leu = L-norVal = L-norLeu = L-Val > L-Phe > L-Trp > L-Ile > L-Met >> L-Tyr >> L-Ala [Bezsudnova 2017]; norleucine + 2-oxoglutarate <=> 2-oxohexanoate + L-glutamate [Bezsudnova 2017]; norvaline + 2-oxoglutarate <=> 2-oxovalerate + L-glutamate [Bezsudnova 2017]
Cofactors in Brevibacillus brevis: pyridoxal 5'-phosphate (Km 0.0065) [Kanda 1995]; pyridoxal 5'-phosphate (PLP, dependent on) [Bezsudnova 2017]
Inhibitors (-) in Brevibacillus brevis: hydrazine [Kanda 1995]; hydroxylamine [Kanda 1995]; phenylhydrazine [Kanda 1995]; Semicarbazide [Kanda 1995]
KM in Brevibacillus brevis: 0.22 mM for L-valine (pH 8.0, 37°C) [Kanda 1995]; 0.25 mM for L-leucine (pH 8.0, 37°C) [Kanda 1995, Bezsudnova 2017]; 0.43 mM for L-isoleucine (pH 8.0, 37°C) [Kanda 1995]; 0.56 mM for L-glutamate (pH 8.0, 37°C) [Kanda 1995, Bezsudnova 2017]; 0.77 mM for 2-oxoglutarate (pH 8.0, 37°C, leucine as amino group donor) [Kanda 1995]; 2 mM for L-phenylalanine (pH 8.0, 37°C) [Kanda 1995]; 2.9 mM for L-tryptophan (pH 8.0, 37°C) [Kanda 1995]; 0.57 mM for 2-oxoglutarate (pH 8.0, 37°C) [Bezsudnova 2017]
Specific activity in Brevibacillus brevis: 13.8 µmol/min/mg [Kanda 1995]; 41.8 µmol/min/mg (pH 8.0, 37°C, substrate L-leucine) [Bezsudnova 2017]
Function in Brevibacillus brevis: evolution (branched-chain amino acid aminotransferases (BCATs) differ from other (S)-selective transaminases (TAs) in 3D-structure and organization of the PLP-binding domain. Unlike other (S)-selective TAs, BCATs belong to the PLP fold type IV and are characterized by the proton transfer on the re-face of PLP, in contrast to the si-specificity of proton transfer in fold type I (S)-selective TAs. Moreover, BCATs are the only (S)-selective enzymes within fold type IV TAs. Dual substrate recognition in BCATs is implemented via the lock and key mechanism without side-chain rearrangements of the active site residues. Another feature of the active site organization in BCATs is the binding of the substrate alpha-COOH group on the P-side of the active site near the PLP phosphate group. Close localization of two charged groups seems to increase the effectiveness of external aldimine formation in BCAT catalysis) [Bezsudnova 2017]; metabolism (BCAT are the key enzymes of BCAA metabolism in all organisms) [Bezsudnova 2017]; structure-function analysis and substrate specificity, comparisons, overview [Bezsudnova 2017]; physiological function (branched-chain amino acid aminotransferases (BCATs) catalyze reversible stereoselective transamination of branched-chain amino acids (BCAAs) L-leucine, L-isoleucine, and L-valine. The catalysis proceeds through the ping-pong mechanism with the assistance of the cofactor pyridoxal 5'-phosphate (PLP)) [Bezsudnova 2017]
Subunits in Brevibacillus brevis: dimer (2 * 47000, SDS-PAGE) [Kanda 1995]; homodimer (2 * 40100, SDS-PAGE) [Bezsudnova 2017]
Molecular weight in Brevibacillus brevis: 47000 Da (2 * 47000, SDS-PAGE) [Kanda 1995]; 93000 Da (gel filtration) [Kanda 1995]
pH optimum in Brevibacillus brevis: 8.3 [Kanda 1995]; 8 (assay at) [Bezsudnova 2017]
Temperature optimum in Brevibacillus brevis: 37 °C (assay at) [Bezsudnova 2017]
Storage in Brevibacillus brevis: -20°C, 0.05 M potassium phosphate buffer, pH 7.5, 10% glycerol, 1 mN DTT, 0.1 M pyridoxal 5'-phosphate, purified enzyme can be stored at least for 3 months without loss of activity [Kanda 1995]
Names used in Brevibacillus brevis: BcaT [Bezsudnova 2017]; branched-chain amino acid aminotransferase [Bezsudnova 2017]

Protein in Solanum pennellii: studied in [Kochevenko 2012, Maloney 2010]
Substrates and products in Solanum pennellii: 3-methyl-2-oxobutanoic acid + L-glutamate -> L-valine + 2-oxoglutarate [Kochevenko 2012]; 3-methyl-2-oxopentanoic acid + L-glutamate -> L-isoleucine + 2-oxoglutarate [Kochevenko 2012]; 4-methyl-2-oxopentanoic acid + L-glutamate -> L-leucine + 2-oxoglutarate [Kochevenko 2012]; L-isoleucine + 2-oxoglutarate -> L-glutamate + 3-methyl-2-oxopentanoate [Kochevenko 2012]; L-leucine + 2-oxoglutarate -> L-glutamate + 4-methyl-2-oxopentanoate [Kochevenko 2012]; L-valine + 2-oxoglutarate -> L-glutamate + 3-methyl-2-oxobutanoate [Kochevenko 2012]; L-isoleucine + 2-oxoglutarate <=> 3-methyl-2-oxopentanoic acid + L-glutamate [Maloney 2010]; L-leucine + 2-oxoglutarate <=> 4-methyl-2-oxopentanoic acid + L-glutamate [Maloney 2010]; L-valine + 2-oxoglutarate <=> 3-methyl-2-oxobutanoic acid + L-glutamate [Maloney 2010]
KM in Solanum pennellii: 0.56 mM for L-valine (pH not specified in the publication, 25°C) [Kochevenko 2012]; 0.65 mM for L-isoleucine (pH not specified in the publication, 25°C) [Kochevenko 2012]; 0.67 mM for L-leucine (pH not specified in the publication, 25°C) [Kochevenko 2012]; 7.09 mM for 3-methyl-2-oxobutanoic acid (pH not specified in the publication, 25°C) [Kochevenko 2012]; 7.9 mM for 3-methyl-2-oxopentanoic acid (pH not specified in the publication, 25°C) [Kochevenko 2012]; 11.65 mM for 4-methyl-2-oxopentanoic acid (pH not specified in the publication, 25°C) [Kochevenko 2012]; 0.84 mM for L-leucine (SpBCAT1, pH not specified in the publication, 25°C) [Maloney 2010]; 0.84 mM for L-isoleucine (SpBCAT1, pH not specified in the publication, 25°C) [Maloney 2010]; 1.32 mM for L-valine (SpBCAT1, pH not specified in the publication, 25°C) [Maloney 2010]
kcat in Solanum pennellii: 11.7 s-1 for 3-methyl-2-oxobutanoic acid (pH not specified in the publication, 25°C) [Kochevenko 2012]; 16.3 s-1 for 4-methyl-2-oxopentanoic acid (pH not specified in the publication, 25°C) [Kochevenko 2012]; 39.1 s-1 for L-valine (pH not specified in the publication, 25°C) [Kochevenko 2012]; 40.8 s-1 for L-leucine (pH not specified in the publication, 25°C) [Kochevenko 2012]; 46.5 s-1 for L-isoleucine (pH not specified in the publication, 25°C) [Kochevenko 2012]; 84.8 s-1 for 3-methyl-2-oxopentanoic acid (pH not specified in the publication, 25°C) [Kochevenko 2012]; 55 s-1 for L-valine (SpBCAT1, pH not specified in the publication, 25°C) [Maloney 2010]; 69.9 s-1 for L-isoleucine (SpBCAT1, pH not specified in the publication, 25°C) [Maloney 2010]; 80.2 s-1 for L-leucine (SpBCAT1, pH not specified in the publication, 25°C) [Maloney 2010]
kcat/KM in Solanum pennellii: 1 mM-1 s-1 for 4-methyl-2-oxopentanoic acid (pH not specified in the publication, 25°C) [Kochevenko 2012]; 2 mM-1 s-1 for 3-methyl-2-oxobutanoic acid (pH not specified in the publication, 25°C) [Kochevenko 2012]; 11 mM-1 s-1 for 3-methyl-2-oxopentanoic acid (pH not specified in the publication, 25°C) [Kochevenko 2012]; 61 mM-1 s-1 for L-leucine (pH not specified in the publication, 25°C) [Kochevenko 2012]; 70 mM-1 s-1 for L-valine (pH not specified in the publication, 25°C) [Kochevenko 2012]; 70 mM-1 s-1 for L-isoleucine (pH not specified in the publication, 25°C) [Kochevenko 2012]; 42 mM-1 s-1 for L-valine (SpBCAT1, pH not specified in the publication, 25°C) [Maloney 2010]; 83 mM-1 s-1 for L-isoleucine (SpBCAT1, pH not specified in the publication, 25°C) [Maloney 2010]; 95 mM-1 s-1 for L-leucine (SpBCAT1, pH not specified in the publication, 25°C) [Maloney 2010]
Specific activity in Solanum pennellii: 0.03 µmol/min/mg (3-methyl-2-oxobutanoic acid, pH not specified in the publication, 25°C) [Kochevenko 2012]; 0.042 µmol/min/mg (4-methyl-2-oxopentanoic acid, pH not specified in the publication, 25°C) [Kochevenko 2012]; 0.096 µmol/min/mg (L-leucine, pH not specified in the publication, 25°C) [Kochevenko 2012]; 0.096 µmol/min/mg (L-valine, pH not specified in the publication, 25°C) [Kochevenko 2012]; 0.114 µmol/min/mg (L-isoleucine, pH not specified in the publication, 25°C) [Kochevenko 2012]; 0.21 µmol/min/mg (3-methyl-2-oxopentanoic acid, pH not specified in the publication, 25°C) [Kochevenko 2012]; 0.14 µmol/min/mg (SpBCAT1, substrate L-valine, pH not specified in the publication, 25°C) [Maloney 2010]; 0.17 µmol/min/mg (SpBCAT1, substrate L-isoleucine, pH not specified in the publication, 25°C) [Maloney 2010]; 0.2 µmol/min/mg (SpBCAT1, substrate L-leucine, pH not specified in the publication, 25°C) [Maloney 2010]
Cloning in Solanum pennellii: glutathione S-transferase tagged protein expressed in Escherichia coli BL21(DE3) [Kochevenko 2012]; glutathione S-transferase tagged protein expressed in Escherichia coli [Maloney 2010]
Purification in Solanum pennellii: TALON Affinity Purification Resin or Glutathione-Superflow Resin [Kochevenko 2012]; Glutathione-Superflow Resin [Maloney 2010]
Names used in Solanum pennellii: BCAT7 [Kochevenko 2012]; branched-chain aminotransferase 7 [Kochevenko 2012]; branched-chain amino acid aminotransferase 1 [Maloney 2010]; SpBCAT1 [Maloney 2010]

References:
[Aarnes 1981] Aarnes, H. Branched chain amino acid aminotransferase in barley seedlings (1981), Z. Pflanzenphysiol., 102, 81-89.
[Kanda 1995] Kanda, M.; Hori, K.; Kurotsu, T.; Ohgishi, K.; Hanawa, T.; Saito, Y. Purification and properties of branched chain amino acid aminotransferase from gramicidin S-producing Bacillus brevis (1995), J. Nutr. Sci. Vitaminol., 41, 51-60.
[Kispal 1996] Kispal, G.; Steiner, H.; Court, D.A.; Rolinski, B.; Lill, R. Mitochondrial and cytosolic branched-chain amino acid transaminases from yeast, homologs of the myc oncogene-regulated Eca39 protein (1996), J. Biol. Chem., 271, 24458-24464.
[Thage 2004] Thage, B.V.; Rattray, F.P.; Laustsen, M.W.; Ardo, Y.; Barkholt, V.; Houlberg, U. Purification and characterization of a branched-chain amino acid aminotransferase from Lactobacillus paracasei subsp. paracasei CHCC 2115 (2004), J. Appl. Microbiol., 96, 593-602.
[Lilly 2006] Lilly, M.; Bauer, F.F.; Styger, G.; Lambrechts, M.G.; Pretorius, I.S. The effect of increased branched-chain amino acid transaminase activity in yeast on the production of higher alcohols and on the flavour profiles of wine and distillates (2006), FEMS Yeast Res., 6, 726-743.
[Malatrasi 2006] Malatrasi, M.; Corradi, M.; Svensson, J.T.; Close, T.J.; Gulli, M.; Marmiroli, N. A branched-chain amino acid aminotransferase gene isolated from Hordeum vulgare is differentially regulated by drought stress (2006), Theor. Appl. Genet., 113, 965-976.
[Freiding 2012] Freiding, S.; Ehrmann, M.A.; Vogel, R.F. Comparison of different IlvE aminotransferases in Lactobacillus sakei and investigation of their contribution to aroma formation from branched chain amino acids (2012), Food Microbiol., 29, 205-214.
[Kochevenko 2012] Kochevenko, A.; Klee, H.J.; Fernie, A.R.; Araujo, W.L. Molecular identification of a further branched-chain aminotransferase 7 (BCAT7) in tomato plants (2012), J. Plant Physiol., 169, 437-443.
[Maloney 2010] Maloney, G.S.; Kochevenko, A.; Tieman, D.M.; Tohge, T.; Krieger, U.; Zamir, D.; Taylor, M.G.; Fernie, A.R.; Klee, H.J. Characterization of the branched-chain amino acid aminotransferase enzyme family in tomato (2010), Plant Physiol., 153, 925-936.
[Kingsbury 2015] Kingsbury, J.M.; Sen, N.D.; Cardenas, M.E. Branched-chain aminotransferases control TORC1 signaling in Saccharomyces cerevisiae (2015), PLoS Genet., 11, e1005714.
[Koonthongkaew 2020] Koonthongkaew, J.; Toyokawa, Y.; Ohashi, M.; Large, C.R.L.; Dunham, M.J.; Takagi, H. Effect of the Ala234Asp replacement in mitochondrial branched-chain amino acid aminotransferase on the production of BCAAs and fusel alcohols in yeast (2020), Appl. Microbiol. Biotechnol., 104, 7915-7925 .
[Bezsudnova 2017] Bezsudnova, E.Y.; Boyko, K.M.; Popov, V.O. Properties of bacterial and archaeal branched-chain amino acid aminotransferases (2017), Biochemistry (Moscow), 82, 1572-1591 .
[Zeifman 2019] Zeifman, Y.S.; Boyko, K.M.; Nikolaeva, A.Y.; Timofeev, V.I.; Rakitina, T.V.; Popov, V.O.; Bezsudnova, E.Y. Functional characterization of PLP fold type IV transaminase with a mixed type of activity from Haliangium ochraceum (2019), Biochim. Biophys. Acta, 1867, 575-585 .
[Antunes 2019] Antunes, D.; Chowdhury, A.; Aich, A.; Saladi, S.; Harpaz, N.; Stahl, M.; Schuldiner, M.; Herrmann, J.M.; Rehling, P.; Rapaport, D. Overexpression of branched-chain amino acid aminotransferases rescues the growth defects of cells lacking the Barth syndrome-related gene TAZ1 (2019), J. Mol. Med., 97, 269-279 .
[Hammer 2017] Hammer, S.K.; Avalos, J.L. Uncovering the role of branched-chain amino acid transaminases in Saccharomyces cerevisiae isobutanol biosynthesis (2017), Metab. Eng., 44, 302-312 .
[Takpho 2018] Takpho, N.; Watanabe, D.; Takagi, H. Valine biosynthesis in Saccharomyces cerevisiae is regulated by the mitochondrial branched-chain amino acid aminotransferase Bat1 (2018), Microb. Cell, 5, 293-299 .